Operon: matP
Species: Escherichia coli K-12 MG1655
Database: RegulonDB 14.5
Location: 1018485-1018937, forward strand
Promoter sequences: the transcription start is the capital letter

Genes in order:
1. matP (b0956): macrodomain Ter protein

Transcription units:
- matP, from promoter matPp, start -26 from matP, sequence aaagctcacaggatggagattcttttcttcactggcctaaaaagctgatattctgtaaagAgttacacggtaacattgaga. Weak evidence.
